Protein: CFTR (CF transmembrane conductance regulator)
Organism: Homo sapiens
Source: PhosphoSitePlus regulatory sites
Protein type: Channel, chloride; EC 3.6.3.49; Hydrolase; Membrane protein, integral; Membrane protein, multi-pass; Transporter; Transporter, ABC family
UniProt: P13569

Modified sites with a known effect (20):
- S422 phosphorylation: NNNNRKTsNGDDSLF | function: activity, induced | PMID 21930781
- K447 sumoylation: VLKDINFkIERGQLL | domain ABC_tran | function: protein degradation; protein conformation | note: formation of a non-native formation of a non-native CFTR NBD1 protein conformation | PMID 26627832
- S511 phosphorylation: ENIIFGVsYDEYRYR | domain ABC_tran | function: activity, induced | note: regulates CFTR channel gating | PMID 17289674
- Y512 phosphorylation: NIIFGVSyDEYRYRS | domain ABC_tran | function: intracellular localization | process: endocytosis, induced | note: regulates cell surface expression | PMID 21807898; 21930781
- T582 phosphorylation: FGYLDVLtEKEIFES | function: activity, induced | PMID 12588899; 14695900
- T604 phosphorylation: NKTRILVtSKMEHLK | function: activity, induced | PMID 12588899; 14695900
- S641 phosphorylation: QNLQPDFsSKLMGCD | domain CFTR_R | function: activity, induced; protein conformation; activity, inhibited | PMID 12588899; 14695900; 32123855
- S660 phosphorylation: FSAERRNsILTETLH | domain CFTR_R | function: activity, induced; molecular association, regulation; enzymatic activity, inhibited; protein conformation | protein binding: CFTR (induced) | note: S660A mutant is constitutively active; potentiates channel function | PMID 11053017; 14602047; 1716180; 25330774
- T682 phosphorylation: APVSWTEtKKQSFKQ | domain CFTR_R | function: activity, induced; protein conformation; activity, inhibited | PMID 12588899; 14695900; 32123855
- S686 phosphorylation: WTETKKQsFKQTGEF | domain CFTR_R | function: activity, induced; protein conformation | PMID 12588899; 14695900; 32123855
- S700 phosphorylation: FGEKRKNsILNPINS | domain CFTR_R | function: molecular association, regulation; enzymatic activity, inhibited | protein binding: CFTR (induced) | PMID 14602047
- S707 phosphorylation: SILNPINsIRKFSIV | domain CFTR_R | function: activity, induced | PMID 12588899
- S712 phosphorylation: INSIRKFsIVQKTPL | domain CFTR_R | function: molecular association, regulation; enzymatic activity, inhibited | protein binding: CFTR (induced) | PMID 14602047
- S737 phosphorylation: EPLERRLsLVPDSEQ | domain CFTR_R | function: activity, induced; molecular association, regulation; enzymatic activity, inhibited; protein conformation; activity, inhibited | process: endocytosis, induced | protein binding: CFTR (induced) | note: attenuates CFTR-dependent iodide efflux via S737 phosphorylation; inhibits Cl- secretion | PMID 11053017; 14602047; 1716180; 19095655; 19328185; 24727471; 26079370
- S768 phosphorylation: LQARRRQsVLNLMTH | domain CFTR_R | function: activity, induced; molecular association, regulation; intracellular localization; enzymatic activity, inhibited; activity, inhibited | protein binding: 14-3-3 beta (induced); CFTR (induced) | note: cell surface CFTR | PMID 14602047; 15657296; 19095655; 19328185; 19419994; 20952391; 26888287; 28242698
- S790 phosphorylation: IHRKTTAsTRKVSLA | domain CFTR_R | function: activity, induced | PMID 12588899
- S795 phosphorylation: TASTRKVsLAPQANL | domain CFTR_R | function: activity, induced; molecular association, regulation; enzymatic activity, inhibited; protein conformation; phosphorylation | protein binding: 14-3-3 beta (induced); CFTR (induced) | note: primes phosphorylation at S813 | PMID 14602047; 1716180; 26888287; 32102849; 36695813
- S813 phosphorylation: DIYSRRLsQETGLEI | domain CFTR_R | function: activity, induced; molecular association, regulation; enzymatic activity, inhibited; protein conformation | protein binding: CFTR (induced) | PMID 11053017; 14602047; 1716180; 32102849; 36695813
- S1045 phosphorylation: QQLKQLEsEGRSPIF | domain ABC_membrane | function: activity, induced; ubiquitination; receptor internalization, altered | note: S1045Y-CFTR exhibits a 50% reduction in channel function, accelerated internalization, docking of E3 ubiquitin ligase c-cbl | PMID 27261451
- T1471 phosphorylation: IAALKEEtEEEVQDT | function: protein degradation; intracellular localization; activity, inhibited | note: Regulates CFTR trafficking | PMID 21930781
